CST7 (Homo sapiens): relations recorded in Comparative Toxicogenomics Database

CST7 is affected by 5-aza-2'-deoxycytidine [PMID 16367923, 19194470]; 5-fluorouracil [PMID 15352031]; CD437 [PMID 12958071]; all-trans-retinoic acid [PMID 33167477]; alpha phellandrene [PMID 25075043]; amiodarone [PMID 19774075]; aristolochic acid A [PMID 33212167]; benzo[a]pyrene [PMID 20064835, 22316170, 27901495]; benzoates [PMID 29472718]; bortezomib [PMID 20977926]; cyclophosphamide [PMID 17403535]; methotrexate [PMID 17400583, 25339124]; mifepristone [PMID 17584828]; nickel atom [PMID 25583101]; paracetamol [PMID 17585979, 29067470].